GDP-L-fucose + G00179 <=> GDP + G13056
KEGG reaction R09318

## Equation
GDP-L-fucose + G00179 <=> GDP + G13056

## Pathways
- Various types of N-glycan biosynthesis (map00513)
- Metabolic pathways (map01100)

## Enzymes
- glycoprotein 3-alpha-L-fucosyltransferase (EC 2.4.1.214)

## Orthologs
- glycoprotein 3-alpha-L-fucosyltransferase (K00753): Arabidopsis FUT12, FUT11
